Pathway: formaldehyde assimilation via RuMP pathway
Organism: Mycobacterium gastri

Class: One-carbon metabolism

Sub-pathway: D-fructose 6-phosphate from D-ribulose 5-phosphate and formaldehyde
Step 1 of 2: 3-hexulose-6-phosphate synthase, gene rmpA, UniProt Q9LBW4, EC 4.1.2.43
  D-ribulose 5-phosphate + formaldehyde = D-arabino-hex-3-ulose 6-phosphate [RHEA:25201]
  Function: Catalyzes the condensation of ribulose 5-phosphate with formaldehyde to form 3-hexulose 6-phosphate.
Step 2 of 2: 3-hexulose-6-phosphate isomerase, gene rmpB, UniProt Q9LBW5, EC 5.3.1.27
  D-arabino-hex-3-ulose 6-phosphate = beta-D-fructose 6-phosphate [RHEA:25900]
